Xpot: innate immunity interactions
Curated in InnateDB. Organism: Mus musculus.

Eed interacts with Xpot (physical association). coimmunoprecipitation, stem cell, embryo, PMID 24457600; affinity chromatography technology, PMID 24457600